AOC3 (Homo sapiens): relations recorded in KEGG
Pathway Commons derived these pairs by rule from the database's reactions. Any PMIDs belong to those reactions, and may not test the pair.

AOC3 catalyses a step that follows the step catalysed by DDO; GMPR; GMPR2; KYAT3; NIT2; SUOX.
AOC3 catalyses a step that precedes the step catalysed by AKR1B1 [PMID 1537826, 2051998, 3111885, 4156831, 7040832, 8255365 and 21 more]; GLDC; GLO1 [PMID 7684374, 8449929, 10328770, 12878330]; GPX6 [PMID 3619451, 3693360, 8920635, 9639555, 9653080, 17400359 and 3 more]; GRHPR.